Ligand: Org 12962
Type: synthetic organic

Targets:
- 5-HT2A receptor [HTR2A] (agonist, full agonist; pKi 7.5; human; PMID 15322733)
- 5-HT2B receptor [HTR2B] (agonist, full agonist; pKi 7.0; human; PMID 15322733)
- 5-HT2C receptor [HTR2C] (agonist, full agonist; pKi 7.8; human; PMID 15322733)